A biochemical reaction

Equation:
epsilon-Caprolactam + H2O <=> 6-Aminohexanoate

Compounds:
  H2O (C00001, H2O)
  6-Aminohexanoate (C02378, C6H13NO2)
  epsilon-Caprolactam (C06593, C6H11NO)

Substrate-product pairs:
  6-Aminohexanoate / epsilon-Caprolactam (RC00931)

Pathways:
  Caprolactam degradation (map00930)
  Metabolic pathways (map01100)
  Microbial metabolism in diverse environments (map01120)

Name of this reaction: 2-hydroxy-cyclohexan-1-one amidohydrolase
KEGG reaction R05356

Enzymes:
  (EC 3.5.2.-)
